EC 3.2.1.3: glucan 1,4-alpha-glucosidase (BRENDA) (part 16 of 16)

Protein in Thermomucor indicae-seudaticae CR19: CR19 [Kumar 2008]
Substrates and products in Thermomucor indicae-seudaticae CR19: dextrin + H2O -> ? [Kumar 2008]; maltose + H2O -> ? [Kumar 2008]; displays broad substrate specificity by cleaving alpha-1,4- and alpha-1,6-glycosidic linkages in starch, amylopectin, amylose and pullulan. No activity is observed on alpha-cyclodextrin [Kumar 2008]; pullulan + H2O -> ? [Kumar 2008]; starch + H2O -> ? [Kumar 2008]

Protein in Pyricularia oryzae: studied in [Deng 2010]
Function in Pyricularia oryzae: physiological function (enzyme hydrolyses glycogen to meet the energy requirements during asexual development) [Deng 2010]
Localisation in Pyricularia oryzae: vacuole [Deng 2010]
Variants in Pyricularia oryzae: sga1delta, significant reduction in conidiation [Deng 2010]
Names used in Pyricularia oryzae: glucoamylase [Deng 2010]; Sga1 [Deng 2010]

Protein in Aureobasidium pullulans NRRL 12974: E2GDF4 (gene APGA1) [Li 2011]
Substrates and products in Aureobasidium pullulans NRRL 12974: amylopectin + H2O -> ? [Li 2011]; amylose + H2O -> ? [Li 2011]; glycogen + H2O -> ? [Li 2011]; poor activity with pullulan and laminarin [Li 2011]; soluble starch + H2O -> ? [Li 2011]

Protein in Rhizopus arrhizus 99-880: two enzymes AmyC and AmyD, genes amyC or amyD [Mertens 2010]
Substrates and products in Rhizopus arrhizus 99-880: maltohexaose + H2O -> maltopentaose + D-glucose [Mertens 2010]; maltopentaose + H2O -> maltotetraose + beta-D-glucose [Mertens 2010]; maltose + H2O -> beta-D-glucose + D-glucose [Mertens 2010]; maltotetraose + H2O -> maltotriose + beta-D-glucose [Mertens 2010]; maltotriose + 2 H2O -> 3 beta-D-glucose [Mertens 2010]

Protein in Caulobacter vibrioides CB15: CC_2282 (Q9A613) [Sakaguchi 2014]
Substrates and products in Caulobacter vibrioides CB15: maltoheptaose + 6 H2O -> 7 beta-D-glucose [Sakaguchi 2014]; maltohexaose + 5 H2O -> 6 beta-D-glucose [Sakaguchi 2014]; maltopentaose + 4 H2O -> 5 beta-D-glucose [Sakaguchi 2014]; maltotriose + 2 H2O -> 3 beta-D-glucose [Sakaguchi 2014]; starch + H2O -> beta-D-glucose + ? [Sakaguchi 2014]

Protein in Thermothelomyces thermophilus DSM 1799: gla1 (G2QPS0) [Volkov 2015]
Substrates and products in Thermothelomyces thermophilus DSM 1799: amylopectin + H2O -> ? [Volkov 2015]; amylose + H2O -> D-glucose + ? [Volkov 2015]; maltose + H2O -> 2 D-glucose [Volkov 2015]; no substrate: 4-nitrophenyl alpha-D-glucopyranoside [Volkov 2015]; starch + H2O -> D-glucose + ? [Volkov 2015]

Protein in Aspergillus flavus NSH9: A0A166HLT6 [Karim 2016]
Natural substrates and products in Aspergillus flavus NSH9: glucoamylase is an exo-acting enzyme that yields beta-D-glucose from the nonreducing ends of starch and related oligo- and polysaccharide chains by hydrolyzing alpha-1,4 and alpha-1,6 linkages. The enzyme is able to completely hydrolyze starch if incubated for extended periods of time and hence called the saccharifying enzyme [Karim 2016]; starch + H2O -> ? [Karim 2016]
Substrates and products in Aspergillus flavus NSH9: amylopectin -> ? [Karim 2016]; glycogen + H2O -> ? (lower activity) [Karim 2016]; starch + H2O -> ? (best substrate, soluble starch and gelatinized raw sago starch) [Karim 2016]

Protein in Tricholoma matsutake NBRC 30605: H1AAU7 [Onuma 2018]
Substrates and products in Tricholoma matsutake NBRC 30605: maltopentaose + H2O -> ? [Onuma 2018]; maltotetraose + H2O -> ? [Onuma 2018]; maltotriose + H2O -> ? [Onuma 2018]; the enzyme degrades alpha-1,4- and alpha-1,6-glycosidic linkages in various polysaccharides and also malto-oligosaccharides, substrate specificity, overview. No activity with beta-cyclodextrin, alpha-cyclodextrin, trehalose, kojibiose, and nigerose [Onuma 2018]; pullulan + H2O -> ? [Onuma 2018]

Protein in Aspergillus japonicus Saito: originally isolated from soil [Pasin 2017]
Substrates and products in Aspergillus japonicus Saito: 4-nitrophenyl D-glucopyranoside + H2O -> 4-nitrophenol + D-glucopyranose [Pasin 2017]; amylopectin + H2O -> D-glucose + ? (best substrate) [Pasin 2017]; amylose + H2O -> ? [Pasin 2017]; maltose + H2O -> ? [Pasin 2017]; starch + H2O -> ? (corn starch, potato starch, hydrolyzed potato starch, and rice starch) [Pasin 2017]

Protein in Aspergillus tritici CGMCC 3.15694.3.2 / Aspergillus tritici WZ99: A0A1S6XZP1 (isolated from environmental samples collected in the suburbs of Wuzhou City (Guangxi Zhuang Autonomous Region,China) from decaying foods, rotten agriculture crops and nonfood plant tissues, and soils) [Xian 2018]
Natural substrates and products in Aspergillus tritici CGMCC 3.15694.3.2 / Aspergillus tritici WZ99: starch + H2O -> ? [Xian 2018]
Substrates and products in Aspergillus tritici CGMCC 3.15694.3.2 / Aspergillus tritici WZ99: amylose + H2O -> ? [Xian 2018]; the strain WZ99 glucoamylase shows a substrate bias of soluble starch > pullulan > cycledextrin. The enzyme degrades alpha-1,4 glucoside linkages faster than alpha-1,6 glucoside linkages [Xian 2018]; pullulan + H2O -> ? (low activity) [Xian 2018]; starch + H2O -> ? (standard assay substrate is soluble corn starch. Highest specific activity toward soluble wheat starch and lowest specific activity toward soluble potato starch) [Xian 2018]

Protein in Paenibacillus amylolyticus NEO03: studied in [Lincoln 2019]
Natural substrates and products in Paenibacillus amylolyticus NEO03: glucoamylase hydrolyzes alpha-1,4- and alpha-1,6-glycosidic linkages from the non-reducing ends of starch molecule, and specifically forms D-glucose units [Lincoln 2019]
Substrates and products in Paenibacillus amylolyticus NEO03: amylopectin + H2O -> D-glucose + ? [Lincoln 2019]; amylose + H2O -> D-glucose + ? [Lincoln 2019]; maltose + H2O -> 2 D-glucose [Lincoln 2019]; starch + H2O -> D-glucose + ? (the enzyme preferentially hydrolyzes all the starch substrates, soluble and raw. High substrate specificity is demonstrated towards soluble starch) [Lincoln 2019]

Protein in Corallococcus coralloides CCTCC M2012528 / Corallococcus coralloides EGB: A0A0H3WKG6 [Li 2017]
Substrates and products in Corallococcus coralloides CCTCC M2012528 / Corallococcus coralloides EGB: amylose + H2O -> ? (from potato) [Li 2017]; dextran + H2O -> ? [Li 2017]; dextrin + H2O -> ? [Li 2017]; substrate specificity, overview [Li 2017]; pullulan + H2O -> ? [Li 2017]

Protein in Blastobotrys adeninivorans LS3: LS3 [Buettner 1987]
Substrates and products in Blastobotrys adeninivorans LS3: glycogen + H2O -> glucose + ? [Buettner 1987]; maltose + H2O -> 2 glucose [Buettner 1987]; starch + H2O -> glucose + ? (soluble) [Buettner 1987]; starch + H2O -> glucose + ? (wheat starch, potato starch, corn starch) [Buettner 1987]

Protein in Myrothecium sp. M1: studied in [Ali 1994]
Substrates and products in Myrothecium sp. M1: amylose + H2O -> glucose + ? [Ali 1994]; maltose + H2O -> 2 glucose [Ali 1994]; maltotriose + H2O -> maltose + glucose [Ali 1994]; starch + H2O -> glucose + ? [Ali 1994]

Protein in Aspergillus awamori X-100 / Aspergillus terreus NA-170 / Aspergillus terreus NA-770: studied in [Norouzian 2005]
Natural substrates and products in Aspergillus awamori X-100 / Aspergillus terreus NA-170 / Aspergillus terreus NA-770: starch + H2O -> beta-D-glucose + ? (the starch binding domain of glucoamylase plays an active role in hydrolyzing raw starch and supports the enzyme adsorption to the cell wall where local increase of enzyme concentration may result in enhanced glucose flow to the cell) [Norouzian 2005]; starch + H2O -> starch + beta-D-glucose (the enzyme is required for degradation of raw starch) [Norouzian 2005]
Substrates and products in Aspergillus awamori X-100 / Aspergillus terreus NA-170 / Aspergillus terreus NA-770: starch + H2O -> beta-D-glucose + ? (the enzyme hydrolyzes alpha-1,4 glycosidic linkages in raw, sparsely soluble or soluble starches and related oligosaccharides with the inversion of the anomeric configuration to produce beta-glucose) [Norouzian 2005]; starch + H2O -> starch + beta-D-glucose [Norouzian 2005]

Protein in Aspergillus niger NRRL 330: studied in [Norouzian 2005]
Natural substrates and products in Aspergillus niger NRRL 330: starch + H2O -> beta-D-glucose + ? (the starch binding domain of glucoamylase plays an active role in hydrolyzing raw starch and supports the enzyme adsorption to the cell wall where local increase of enzyme concentration may result in enhanced glucose flow to the cell) [Norouzian 2005]; starch + H2O -> starch + beta-D-glucose (the enzyme is required for degradation of raw starch) [Norouzian 2005]
Substrates and products in Aspergillus niger NRRL 330: starch + H2O -> beta-D-glucose + ? (the enzyme hydrolyzes alpha-1,4 glycosidic linkages in raw, sparsely soluble or soluble starches and related oligosaccharides with the inversion of the anomeric configuration to produce beta-glucose) [Norouzian 2005]; starch + H2O -> starch + beta-D-glucose (the enzyme contains 7 subsites for substrate binding, subsite affinities) [Norouzian 2005]

Protein in Monascus kaoliang F-1: two active forms [Norouzian 2005]
Natural substrates and products in Monascus kaoliang F-1: starch + H2O -> beta-D-glucose + ? (the starch binding domain of glucoamylase plays an active role in hydrolyzing raw starch and supports the enzyme adsorption to the cell wall where local increase of enzyme concentration may result in enhanced glucose flow to the cell) [Norouzian 2005]; starch + H2O -> starch + beta-D-glucose (the enzyme is required for degradation of raw starch) [Norouzian 2005]
Substrates and products in Monascus kaoliang F-1: starch + H2O -> beta-D-glucose + ? (the enzyme hydrolyzes alpha-1,4 glycosidic linkages in raw, sparsely soluble or soluble starches and related oligosaccharides with the inversion of the anomeric configuration to produce beta-glucose) [Norouzian 2005]; starch + H2O -> starch + beta-D-glucose [Norouzian 2005]

Protein in Aspergillus terreus 4: studied in [Ghose 1990]
Substrates and products in Aspergillus terreus 4: amylopectin + H2O -> D-glucose + ? [Ghose 1990]; amylose + H2O -> glucose + ? [Ghose 1990]; starch + H2O -> glucose + ? (soluble) [Ghose 1990]

Protein in Aspergillus tubingensis: strains 643.92 and 127.49, high identity with Aspergillus niger strain DSM 823 [Manger-Jacob 2005]
Cloning in Aspergillus tubingensis: cloning of gene glaA encoding glucoamylase G1 of Aspergillus tubingensis strains 643.92 and 127.49 reveals high identity with the gene/enzyme from Aspergillus niger strain DSM 823, DNA and amino acid sequence determination and analysis, phylogenetic analysis [Manger-Jacob 2005]
Names used in Aspergillus tubingensis: GlaA [Manger-Jacob 2005]; glucoamylase G1 [Manger-Jacob 2005]

Protein in Penicillium oxalicum GXU20: A0A1D8DGR2 [Xu 2016]
Natural substrates and products in Penicillium oxalicum GXU20: starch + H2O -> ? (raw starch) [Xu 2016]
Substrates and products in Penicillium oxalicum GXU20: the enzyme shows a broad substrate specificity [Xu 2016]; starch + H2O -> ? (starch-digesting glucoamylase PoGA15A shows high enzymatic activity with raw starch from raw corn and cassava flours and towards various raw starches. Enzymatic activities towards raw rice (211.3%), corn (206.7%), and cassava (100%) are much higher than for other tested raw starches, including potato (90.8%), buck wheat (59.9%), and sweet potato (25.3%). Direct conversion of raw corn and cassava flours via simultaneous saccharification and fermentation to ethanol. Best substrate is soluble starch (706.8%). Effective hydrolysis of raw starch flour by the recombinant rPoGA15A enzyme preparation and alpha-amylase, kinetics at pH 4.5 and 40°C, detailed overview) [Xu 2016]

Protein in Aspergillus niger A-7420: studied in [Polakovic 2004]
Substrates and products in Aspergillus niger A-7420: modelling of potato starch saccharification by Aspergillus niger, influences of assay conditions on activity, overview [Polakovic 2004]; starch + H2O -> starch + beta-D-glucose (soluble potato starch) [Polakovic 2004]

Protein in Bacillus sp. (in: Bacteria) J38: studied in [Gill 2004]
Substrates and products in Bacillus sp. (in: Bacteria) J38: maltose + H2O -> beta-D-glucose + D-glucose (product: product analysis) [Gill 2004]; starch + H2O -> starch + beta-D-glucose (product: product analysis) [Gill 2004]

Protein in Aspergillus flavus HBF34: two isozymes [Koc 2010]
Substrates and products in Aspergillus flavus HBF34: the enzyme is active on the following substrates in descending order: glycogen, amylopectin, corn starch, rice starch, wheat starch, maltose, amylose, dextrin, maltotriose, raffinose, and sucrose [Koc 2010]; soluble potato starch + H2O -> ? [Koc 2010]

Protein in Mycothermus thermophilus 15.8: studied in [Cereia 2006, Ferreira-Nozawa 2008]
Substrates and products in Mycothermus thermophilus 15.8: maltose + H2O -> 2 D-glucose [Cereia 2006, Ferreira-Nozawa 2008]; starch + H2O -> D-glucose + ? [Cereia 2006, Ferreira-Nozawa 2008]

Protein in Mycothermus thermophilus 15.1: studied in [Ferreira-Nozawa 2008]
Substrates and products in Mycothermus thermophilus 15.1: maltose + H2O -> 2 D-glucose [Ferreira-Nozawa 2008]; starch + H2O -> D-glucose + ? [Ferreira-Nozawa 2008]

Protein in Penicillium oxalicum CGMCC 3.15650: A0A1D8DGR2 (the DELTAPoxKu70 strain is derived from Penicillium oxalicum strain HP7-1) [Wang 2018]
Natural substrates and products in Penicillium oxalicum CGMCC 3.15650: starch + H2O -> ? (raw starch) [Wang 2018]
Substrates and products in Penicillium oxalicum CGMCC 3.15650: starch + H2O -> ? (raw starch, different raw starch flours, e.g. raw cassava starch or raw potato starch, the enzyme also hydrolyzes soluble starch) [Wang 2018]

Protein in Monascus sp. (in: Fungi) 3403: No. 3403 [Yasuda 1989]
Substrates and products in Monascus sp. (in: Fungi) 3403: starch + H2O -> glucose + ? (soluble) [Yasuda 1989]

Protein in Coniophora cerebella: studied in [Manjunath 1983]
Molecular weight in Coniophora cerebella: 48000 Da (glucoamylase I, gel filtration) [Manjunath 1983]

Protein in Endomyces sp.: studied in [Manjunath 1983]
Molecular weight in Endomyces sp.: 55000 Da (glucoamylase I, gel filtration) [Manjunath 1983]

Protein in Endomycopsis fibuligera Y1: studied in [Sukhumavasi 1975]
Substrates and products in Endomycopsis fibuligera Y1: glycogen + H2O -> glucose + ? [Sukhumavasi 1975]

Protein in Aspergillus awamori 466: studied in [Ruadze 2001]
Natural substrates and products in Aspergillus awamori 466: starch + H2O -> beta-D-glucose + ? [Ruadze 2001]

Protein in Aspergillus niger B1: Q8TG09 [Paldi 2003]
Natural substrates and products in Aspergillus niger B1: starch + H2O -> beta-D-glucose + ? [Paldi 2003]

Protein in Saccharomycopsis fibuligera HUT 7212: GLU1 (P08017) (Glu1 precursor) [Sevcik 2006]
Natural substrates and products in Saccharomycopsis fibuligera HUT 7212: starch + H2O -> starch + beta-D-glucose [Sevcik 2006]

Protein in Saccharomycopsis fibuligera IFO 0111: glu 0111 (Q8TFE5) (Glu-1.1 precursor) [Sevcik 2006]
Natural substrates and products in Saccharomycopsis fibuligera IFO 0111: starch + H2O -> starch + beta-D-glucose [Sevcik 2006]

Protein in Aspergillus coreanus NR 15-1: traditional Korean Nuruk fungi, two isozymes GA-I and GA-II [Han 2005]
Substrates and products in Aspergillus coreanus NR 15-1: starch + H2O -> starch + beta-D-glucose (soluble starch, raw rice starch, and raw wheat starch, the latter is the preferred substrate) [Han 2005]

Protein in Aspergillus niger NIAB 280: studied in [Rajoka 2005]
Natural substrates and products in Aspergillus niger NIAB 280: regulation mechanisms of enzyme expression, overview [Rajoka 2005]

Protein in Thermochaetoides thermophila CT2: gla (Q0H9W2) (a soil-borne thermophilic fungus, gene gla) [Chen 2007b]
Substrates and products in Thermochaetoides thermophila CT2: starch + H2O -> beta-D-glucose + ? (soluble starch) [Chen 2007b]

Protein in Aspergillus awamori X100: studied in [Surzhik 2010]
Substrates and products in Aspergillus awamori X100: the hydrolysis reaction successively cleaves glucose residues from the nonreducing ends of starch, glycogen, and maltooligosaccharides [Surzhik 2010]

Protein in Saccharomyces cerevisiae BY4741: var. diastaticus [Marin-Navarro 2011]
Substrates and products in Saccharomyces cerevisiae BY4741: soluble starch + H2O -> ? [Marin-Navarro 2011]

Protein in Caldanaerobacter subterraneus subsp. tengcongensis DSM 15242: TTE1813 (Q8R917) [Li 2014]
Substrates and products in Caldanaerobacter subterraneus subsp. tengcongensis DSM 15242: starch + H2O -> beta-D-glucose + ? [Li 2014]

Protein in Rattus norvegicus: Mgam (D3ZTX4) [Shimada 2013]
Expression in Rattus norvegicus: down-regulated (mRNA and protein levels and the activities of maltase-glucoamylase are reduced in rats fed an indigestible starch diet compared with those fed a regular starch diet. Decreases in di- and tri-methylation of histone H3 at K4, as well as reduced acetylation of histones H3 and H4 on the maltase-glucoamylase gene are associated with a reduction of maltase-glucoamylase gene expression. The reductions of jejunal maltase-glucoamylase levels and activities caused by the indigestible starch diet are regulated at the mRNA level through a decrease in methylation of histone H3 at K4 and reduced acetylation of histones H3 and H4 on the maltase-glucoamylase gene) [Shimada 2013]

Protein in Trichoderma reesei ATCC 56765: A0A024SN40 [Jonathan 2016]
Substrates and products in Trichoderma reesei ATCC 56765: branched glucooligosaccharides with a DP between five and twelve are produced from potato amylopectin digestion by alpha-amylase from Bacillus licheniformis and used as substrates for comparing their degradation by the glucoamylase GA2 from Hypocrea jecorina, analysis of the mode of action of the glucoamylase, substrate specificity, overview. The majority of branched gluco-oligosaccharides larger than DP7 have multiple branching points. The enzyme is active versus alpha-1,4- and alpha-1,6-linkages [Jonathan 2016]

Protein in Pyricularia grisea: studied in [Manjunath 1983]

Protein in Aspergillus awamori C468: studied in [Pavezzi 2011]

Protein in Saccharomycopsis fibuligera R64: studied in [Natalia 2011]

Protein in Penicillium oxalicum 114-2 / Penicillium oxalicum CGMCC 5302: S7ZIW0 (i.e. Penicillium decumbens) [Roth 2018]

References:
[Yasuda 1989] Yasuda, M.; Kuwae, M.; Matsushita, H. Purification and properties of two forms of glucoamylase from Monascus sp. No. 3403 (1989), Agric. Biol. Chem., 53, 247-249.
[Buettner 1987] Buettner, R.; Bode, R.; Birnbaum, D. Purification and characterization of the extracellular glucoamylase from the yeast Trichosporon adeninovorans (1987), J. Basic Microbiol., 27, 299-308.
[Manjunath 1983] Manjunath, P.; Shenoy, B.C.; Raghavendra Roa, M.R. Fungal glucoamylases (1983), J. Appl. Biochem., 5, 235-260.
[Sukhumavasi 1975] Sukhumavasi, J.; Kato, K.; Harada, T. Glucoamylase of a strain of Endomycopsis fibuligera isolated from mould bran (Look Pang) of Thailand (1975), J. Ferment. Technol., 53, 559-565.
[Ali 1994] Ali, S.; Malek, S.; Hossain, Z. Purification and characterization of a thermostable glucoamylase from a Myrothecium isolate (1994), J. Appl. Bacteriol., 76, 210-215.
[Ghose 1990] Ghose, A.; Chatterjee, B.S.; Das, A. Characterization of glucoamylase from Aspergillus terreus 4 (1990), FEMS Microbiol. Lett., 66, 345-350.
[Ruadze 2001] Ruadze, I.D.; Zherebtsov, N.A.; Slepokurova, Y.I.; Selemenev, V.F.; Shkutina, I.V.; Stoyanova, O.F. Preparation and characterization of immobilized Aspergillus awamori 466 glucoamylase (2001), Appl. Biochem. Microbiol., 37, 178-183.
[Paldi 2003] Paldi, T.; Levy, I.; Shoseyov, O. Glucoamylase starch-binding domain of Aspergillus niger B1: molecular cloning and functional characterization (2003), Biochem. J., 372, 905-910.
[Manger-Jacob 2005] Manger-Jacob, F.; Mueller, T.; Janssen, M.; Hoefer, M.; Hoelker, U. Isolation and sequencing of a new glucoamylase gene from an Aspergillus niger aggregate strain (DSM 823) molecularly classified as Aspergillus tubingensis (2005), Antonie van Leeuwenhoek, 88, 267-275.
[Polakovic 2004] Polakovic, M.; Bryjak, J. Modelling of potato starch saccharification by an Aspergillus niger glucoamylase (2004), Biochem. Eng. J., 18, 57-63.
[Norouzian 2005] Norouzian, D.; Akbarzadeh, A.; Scharer, J.M.; Moo Young, M. Fungal glucoamylases (2005), Biotechnol. Adv., 24, 80-85.
[Sevcik 2006] Sevcik, J.; Hostinova, E.; Solovicova, A.; Gasperik, J.; Dauter, Z.; Wilson, K.S. Structure of the complex of a yeast glucoamylase with acarbose reveals the presence of a raw starch binding site on the catalytic domain (2006), FEBS J., 273, 2161-2171.
[Gill 2004] Gill, R.K.; Kaur, J. A thermostable glucoamylase from a thermophilic Bacillus sp.: characterization and thermostability (2004), J. Ind. Microbiol. Biotechnol., 31, 540-543.
[Han 2005] Han, Y.J.; Yu, T.S. Characterization of two forms of glucoamylase from traditional Korean Nuruk fungi, Aspergillus coreanus NR 15-1 (2005), J. Microbiol. Biotechnol., 15, 239-246.
[Rajoka 2005] Rajoka, M.I.; Yasmeen, A. Induction, and production studies of a novel glucoamylase of Aspergillus niger (2005), World J. Microbiol. Biotechnol., 21, 179-187.
[Chen 2007b] Chen, J.; Zhang, Y.Q.; Zhao, C.Q.; Li, A.N.; Zhou, Q.X.; Li, D.C. Cloning of a gene encoding thermostable glucoamylase from Chaetomium thermophilum and its expression in Pichia pastoris (2007), J. Appl. Microbiol., 103, 2277-2284.
[Kumar 2008] Kumar, P.; Satyanarayana, T. Overproduction of glucoamylase by a deregulated mutant of a thermophilic mould thermomucor indicae-seudaticae (2008), Appl. Biochem. Biotechnol., 158, 113-125.
[Deng 2010] Deng, Y.Z.; Naqvi, N.I. A vacuolar glucoamylase, Sga1, participates in glycogen autophagy for proper asexual differentiation in Magnaporthe oryzae (2010), Autophagy, 6, 455-461.
[Li 2011] Li, H.; Sun, W.; Gao, Y.; Wu, Y.; Huang, L.; Huang, E.; Wang, A.; Yin, X.; Wang, Q.; Xie, T.; Zeng, Z. Cloning, recombinant expression and characterization of a new glucoamylase gene from Aureobasidium pullulans NRRL 12974 and its potential application in raw potato starch degradation (2011), Afr. J. Biotechnol., 10, 9122-9131.
[Koc 2010] Koc, O.; Metin, K. Purification and characterization of a thermostable glucoamylase produced by Aspergillus flavus HBF34 (2010), Afr. J. Biotechnol., 9, 3414-3424.
[Mertens 2010] Mertens, J.A.; Braker, J.D.; Jordan, D.B. Catalytic properties of two Rhizopus oryzae 99-880 glucoamylase enzymes without starch binding domains expressed in Pichia pastoris (2010), Appl. Biochem. Biotechnol., 162, 2197-2213.
[Pavezzi 2011] Pavezzi, F.C.; Carneiro, A.A.; Bocchini-Martins, D.A.; Alves-Prado, H.F.; Ferreira, H.; Martins, P.M.; Gomes, E.; da Silva, R. Influence of different substrates on the production of a mutant thermostable glucoamylase in submerged fermentation (2011), Appl. Biochem. Biotechnol., 163, 14-24.
[Surzhik 2010] Surzhik, M.; Churkina, S.; Shmidt, A.; Shvetsov, A.; Kozhina, T.; Firsov, D.; Firsov, L.; Petukhov, M. The effect of point amino acid substitutions in an internal alpha-helix on thermostability of Aspergillus awamori X100 glucoamylase (2010), Appl. Biochem. Microbiol., 46, 206-211.
[Marin-Navarro 2011] Marin-Navarro, J.; Gurgu, L.; Alamar, S.; Polaina, J. Structural and functional analysis of hybrid enzymes generated by domain shuffling between Saccharomyces cerevisiae (var. diastaticus) Sta1 glucoamylase and Saccharomycopsis fibuligera Bgl1 beta-glucosidase (2011), Appl. Microbiol. Biotechnol., 89, 121-130.
[Natalia 2011] Natalia, D.; Vidilaseris, K.; Satrimafitrah, P.; Ismaya, W.; Purka, P.; Permentier, H.; Fibriansah, G.; Puspasari, F.; Nurachman, Z.; Dijkstra, B.; Soemitro, S. Biochemical characterization of a glucoamylase from Saccharomycopsis fibuligera R64 (2011), Biologia, 66, 27-32.
[Sakaguchi 2014] Sakaguchi, M.; Matsushima, Y.; Nankumo, T.; Seino, J.; Miyakawa, S.; Honda, S.; Sugahara, Y.; Oyama, F.; Kawakita, M. Glucoamylase of Caulobacter crescentus CB15: Cloning and expression in Escherichia coli and functional identification (2014), AMB Express, 4, 5.
[Li 2014] Li, Z.; Wei, P.; Cheng, H.; He, P.; Wang, Q.; Jiang, N. Functional role of beta domain in the Thermoanaerobacter tengcongensis glucoamylase (2014), Appl. Microbiol. Biotechnol., 98, 2091-2099.
[Shimada 2013] Shimada, M.; Mochizuki, K.; Goda, T. Methylation of histone H3 at lysine 4 and expression of the maltase-glucoamylase gene are reduced by dietary resistant starch (2013), J. Nutr. Biochem., 24, 606-612.
[Cereia 2006] Cereia, M.; Guimaraes, L.; Peixoto-Nogueira, S.; Jorge, J.; Terenzi, H.; Greene, L.; Polizeli, M. Glucoamylase isoform (GAII) purified from a thermophilic fungus Scytalidium thermophilum 15.8 with biotechnological potential (2006), Afr. J. Biotechnol., 5, 1239-1245 .
[Volkov 2015] Volkov, P.V.; Rozhkova, A.M.; Gusakov, A.V.; Zorov, I.N.; Sinitsyn, A.P. Glucoamylases from Penicillium verruculosum and Myceliophthora thermophila analysis of differences in activity against polymeric substrates based on 3D model structures of the intact enzymes (2015), Biochimie, 110, 45-51 .
[Ferreira-Nozawa 2008] Ferreira-Nozawa, M.S.; Rezende, J.L.; Guimaraes, L.H.; Terenzi, H.F.; Jorge, J.A.; Polizeli, M.L. Mycelial glucoamylases produced by the thermophilic fungus Scytalidium thermophilum strains 15.1 and 15.8 purification and biochemical characterization (2008), Braz. J. Microbiol., 39, 344-352 .
[Roth 2018] Roth, C.; Moroz, O.V.; Ariza, A.; Skov, L.K.; Ayabe, K.; Davies, G.J.; Wilson, K.S. Structural insight into industrially relevant glucoamylases flexible positions of starch-binding domains (2018), Acta Crystallogr. Sect. D, 74, 463-470 .
[Wang 2018] Wang, L.; Zhao, S.; Chen, X.X.; Deng, Q.P.; Li, C.X.; Feng, J.X. Secretory overproduction of a raw starch-degrading glucoamylase in Penicillium oxalicum using strong promoter and signal peptide (2018), Appl. Microbiol. Biotechnol., 102, 9291-9301 .
[Karim 2016] Karim, K.M.; Husaini, A.; Hossain, M.A.; Sing, N.N.; Mohd Sinang, F.; Hussain, M.H.; Roslan, H.A. Heterologous, expression, and characterization of thermostable glucoamylase derived from Aspergillus flavus NSH9 in Pichia pastoris (2016), BioMed Res. Int., 2016, 5962028 .
[Onuma 2018] Onuma, H.; Uchiyama, H.; Hara, K.; Fukuta, Y.; Shirasaka, N. Enzymatic characterization of an extracellular glucoamylase from Tricholoma matsutake and its cloning and secretory expression in Pichia pastoris (2018), Biosci. Biotechnol. Biochem., 82, 2180-2190 .
[Xu 2016] Xu, Q.S.; Yan, Y.S.; Feng, J.X. Efficient hydrolysis of raw starch and ethanol fermentation a novel raw starch-digesting glucoamylase from Penicillium oxalicum (2016), Biotechnol. Biofuels, 9, 216 .
[Jonathan 2016] Jonathan, M.C.; van Brussel, M.; Scheffers, M.S.; Kabel, M.A. Different action patterns of glucoamylases on branched gluco-oligosaccharides from amylopectin (2016), Carbohydr. Polym., 143, 198-203 .
[Pasin 2017] Pasin, T.M.; Benassi, V.M.; Heinen, P.R.; Damasio, A.R.L.; Cereia, M.; Jorge, J.A.; Polizeli, M.L.T.M. Purification and functional properties of a novel glucoamylase activated by manganese and lead produced by Aspergillus japonicus (2017), Int. J. Biol. Macromol., 102, 779-788 .
[Xian 2018] Xian, L.; Feng, J.X. Purification and biochemical characterization of a novel mesophilic glucoamylase from Aspergillus tritici WZ99 (2018), Int. J. Biol. Macromol., 107, 1122-1130 .
[Lincoln 2019] Lincoln, L.; More, V.S.; More, S.S. Purification and biochemical characterization of extracellular glucoamylase from Paenibacillus amylolyticus strain (2019), J. Basic Microbiol., 59, 375-384 .
[Li 2017] Li, Z.; Ji, K.; Dong, W.; Ye, X.; Wu, J.; Zhou, J.; Wang, F.; Chen, Q.; Fu, L.; Li, S.; Huang, Y.; Cui, Z. Cloning, heterologous expression, and enzymatic characterization of a novel glucoamylase GlucaM from Corallococcus sp. strain EGB (2017), Protein Expr. Purif., 129, 122-127 .